sodium arsenite (part 29 of 66)
Homo sapiens, Comparative Toxicogenomics Database, MeSH C017947

- [[sodium arsenite results in increased abundance of Arsenic] co-treated with [manganese chloride results in increased abundance of Manganese]] results in increased expression of LSM8 mRNA (PMID 39836092)
- [sodium arsenite results in increased abundance of Arsenic] which results in increased expression of LSM8 mRNA (PMID 39836092)
- [[sodium arsenite results in increased abundance of Arsenic] co-treated with [manganese chloride results in increased abundance of Manganese]] results in decreased expression of LSS mRNA (PMID 39836092)
- [sodium arsenite results in increased abundance of Arsenic] which results in decreased expression of LSS mRNA (PMID 39836092)
- [[sodium arsenite results in increased abundance of Arsenic] co-treated with [manganese chloride results in increased abundance of Manganese]] results in decreased expression of LTA4H mRNA (PMID 39836092)
- [sodium arsenite results in increased abundance of Arsenic] which results in decreased expression of LTA4H mRNA (PMID 39836092)
- [[sodium arsenite results in increased abundance of Arsenic] co-treated with [manganese chloride results in increased abundance of Manganese]] results in decreased expression of LTBP1 mRNA (PMID 39836092)
- [sodium arsenite results in increased abundance of Arsenic] which results in decreased expression of LTBP1 mRNA (PMID 39836092)
- [[sodium arsenite results in increased abundance of Arsenic] co-treated with [manganese chloride results in increased abundance of Manganese]] results in decreased expression of LTBP3 mRNA (PMID 39836092)
- [sodium arsenite results in increased abundance of Arsenic] which results in decreased expression of LTBP3 mRNA (PMID 39836092)
- [sodium arsenite results in increased abundance of Arsenic] which results in decreased expression of LTBP4 mRNA (PMID 39836092)
- [sodium arsenite results in increased abundance of Arsenic] which results in increased expression of LTBP4 mRNA (PMID 39836092)
- [[sodium arsenite results in increased abundance of Arsenic] co-treated with [manganese chloride results in increased abundance of Manganese]] results in increased expression of LTO1 mRNA (PMID 39836092)
- [sodium arsenite results in increased abundance of Arsenic] which results in increased expression of LTO1 mRNA (PMID 39836092)
- [[sodium arsenite results in increased abundance of Arsenic] co-treated with [manganese chloride results in increased abundance of Manganese]] results in increased expression of LTV1 mRNA (PMID 39836092)
- [sodium arsenite results in increased abundance of Arsenic] which results in increased expression of LTV1 mRNA (PMID 39836092)
- [[sodium arsenite results in increased abundance of Arsenic] co-treated with [manganese chloride results in increased abundance of Manganese]] results in decreased expression of LUM mRNA (PMID 39836092)
- [sodium arsenite results in increased abundance of Arsenic] which results in decreased expression of LUM mRNA (PMID 39836092)
- [[sodium arsenite results in increased abundance of Arsenic] co-treated with [manganese chloride results in increased abundance of Manganese]] results in decreased expression of LURAP1 mRNA (PMID 39836092)
- sodium arsenite results in decreased expression of and affects the splicing of LUZP2 mRNA (PMID 25879800)
- [[sodium arsenite results in increased abundance of Arsenic] co-treated with [manganese chloride results in increased abundance of Manganese]] results in increased expression of LY6E mRNA (PMID 39836092)
- [sodium arsenite results in increased abundance of Arsenic] which results in increased expression of LY6E mRNA (PMID 39836092)
- [[sodium arsenite results in increased abundance of Arsenic] co-treated with [manganese chloride results in increased abundance of Manganese]] results in increased expression of LYAR mRNA (PMID 39836092)
- [sodium arsenite results in increased abundance of Arsenic] which results in increased expression of LYAR mRNA (PMID 39836092)
- [[sodium arsenite results in increased abundance of Arsenic] co-treated with [manganese chloride results in increased abundance of Manganese]] results in increased expression of LYN mRNA (PMID 39836092)
- [sodium arsenite results in increased abundance of Arsenic] which results in increased expression of LYN mRNA (PMID 39836092)
- [[sodium arsenite results in increased abundance of Arsenic] co-treated with [manganese chloride results in increased abundance of Manganese]] results in decreased expression of LYPD1 mRNA (PMID 39836092)
- [sodium arsenite results in increased abundance of Arsenic] which results in decreased expression of LYPD1 mRNA (PMID 39836092)
- [[sodium arsenite results in increased abundance of Arsenic] co-treated with [manganese chloride results in increased abundance of Manganese]] results in decreased expression of LYPD6B mRNA (PMID 39836092)
- [sodium arsenite results in increased abundance of Arsenic] which results in decreased expression of LYPD6B mRNA (PMID 39836092)
- [sodium arsenite results in increased abundance of Arsenic] which results in increased expression of LYPLA1 mRNA (PMID 39836092)
- [sodium arsenite co-treated with Tretinoin] results in increased expression of LYPLA2 protein (PMID 39571964)
- [sodium arsenite results in increased abundance of Arsenic] which results in increased expression of LYPLAL1 mRNA (PMID 39836092)
- [sodium arsenite results in increased abundance of Arsenic] which results in increased expression of LYRM4 mRNA (PMID 39836092)
- [[sodium arsenite results in increased abundance of Arsenic] co-treated with [manganese chloride results in increased abundance of Manganese]] results in increased expression of LYRM7 mRNA (PMID 39836092)
- [sodium arsenite results in increased abundance of Arsenic] which results in increased expression of LYRM7 mRNA (PMID 39836092)
- [[sodium arsenite results in increased abundance of Arsenic] co-treated with [manganese chloride results in increased abundance of Manganese]] results in decreased expression of LYST mRNA (PMID 39836092)
- [sodium arsenite results in increased abundance of Arsenic] which results in decreased expression of LYST mRNA (PMID 39836092)
- [[sodium arsenite results in increased abundance of Arsenic] co-treated with [manganese chloride results in increased abundance of Manganese]] results in increased expression of MACIR mRNA (PMID 39836092)
- [sodium arsenite results in increased abundance of Arsenic] which results in increased expression of MACIR mRNA (PMID 39836092)
- [[sodium arsenite results in increased abundance of Arsenic] co-treated with [manganese chloride results in increased abundance of Manganese]] results in decreased expression of MACROD1 mRNA (PMID 39836092)
- [sodium arsenite results in increased abundance of Arsenic] which results in decreased expression of MACROD1 mRNA (PMID 39836092)
- [sodium arsenite results in increased abundance of Arsenic] which results in decreased expression of MAEA mRNA (PMID 39836092)
- [[sodium arsenite results in increased abundance of Arsenic] co-treated with [manganese chloride results in increased abundance of Manganese]] results in decreased expression of MAGED1 mRNA (PMID 39836092)
- [sodium arsenite results in increased abundance of Arsenic] which results in decreased expression of MAGED1 mRNA (PMID 39836092)
- [[sodium arsenite results in increased abundance of Arsenic] co-treated with [manganese chloride results in increased abundance of Manganese]] results in increased expression of MAGOH mRNA (PMID 39836092)
- [sodium arsenite results in increased abundance of Arsenic] which results in increased expression of MAGOH mRNA (PMID 39836092)
- [[sodium arsenite results in increased abundance of Arsenic] co-treated with [manganese chloride results in increased abundance of Manganese]] results in increased expression of MAK16 mRNA (PMID 39836092)
- [sodium arsenite results in increased abundance of Arsenic] which results in increased expression of MAK16 mRNA (PMID 39836092)
- MALAT1 mRNA affects the reaction [sodium arsenite results in increased expression of SLC2A4 protein] (PMID 27287256)
- MALAT1 mRNA affects the susceptibility to sodium arsenite (PMID 26735578)
- MALAT1 mRNA promotes the reaction [sodium arsenite results in increased expression of POU5F1 mRNA] (PMID 26735578)
- MALAT1 mRNA promotes the reaction [sodium arsenite results in increased expression of VEGFA mRNA] (PMID 26735578)
- sodium arsenite inhibits the reaction [Cycloheximide results in decreased expression of MALAT1 protein] (PMID 26735578)
- [sodium arsenite results in increased abundance of arsenite] which results in increased expression of MALAT1 mRNA (PMID 31513886)
- [[sodium arsenite results in increased abundance of Arsenic] co-treated with [manganese chloride results in increased abundance of Manganese]] results in increased expression of MALT1 mRNA (PMID 39836092)
- [sodium arsenite results in increased abundance of Arsenic] which results in increased expression of MALT1 mRNA (PMID 39836092)
- [[sodium arsenite results in increased abundance of Arsenic] co-treated with [manganese chloride results in increased abundance of Manganese]] results in decreased expression of MAML2 mRNA (PMID 39836092)
- [sodium arsenite results in increased abundance of Arsenic] which results in decreased expression of MAML2 mRNA (PMID 39836092)
- [sodium arsenite co-treated with lead acetate] results in decreased expression of MAN1B1 protein (PMID 38072110)
- [sodium arsenite results in increased abundance of Arsenic] which results in decreased expression of MAN2A1 mRNA (PMID 39836092)
- [[sodium arsenite results in increased abundance of Arsenic] co-treated with [manganese chloride results in increased abundance of Manganese]] results in decreased expression of MAN2B2 mRNA (PMID 39836092)
- [sodium arsenite results in increased abundance of Arsenic] which results in decreased expression of MAN2B2 mRNA (PMID 39836092)
- [sodium arsenite results in increased abundance of Arsenic] which results in decreased expression of MAN2C1 mRNA (PMID 39836092)
- [sodium arsenite results in increased abundance of Arsenic] which results in increased expression of MANBAL mRNA (PMID 39836092)
- [[sodium arsenite results in increased abundance of Arsenic] co-treated with [manganese chloride results in increased abundance of Manganese]] results in increased expression of MANEAL mRNA (PMID 39836092)
- [sodium arsenite results in increased abundance of Arsenic] which results in increased expression of MANEAL mRNA (PMID 39836092)
- [[sodium arsenite results in increased abundance of Arsenic] co-treated with [manganese chloride results in increased abundance of Manganese]] results in decreased expression of MANF mRNA (PMID 39836092)
- [sodium arsenite results in increased abundance of Arsenic] which results in decreased expression of MANF mRNA (PMID 39836092)
- [sodium arsenite results in increased abundance of Arsenic] which results in increased expression of MAP1B mRNA (PMID 39836092)
- [sodium arsenite results in increased abundance of arsenite] which results in increased lipidation of MAP1LC3A protein (PMID 31781319)
- 3-methyladenine inhibits the reaction [sodium arsenite results in increased lipidation of MAP1LC3B protein] (PMID 38734222)
- Acetylcysteine inhibits the reaction [sodium arsenite results in increased expression of and results in increased lipidation of MAP1LC3B protein] (PMID 34861471)
- bafilomycin A1 promotes the reaction [sodium arsenite results in increased expression of and results in increased lipidation of MAP1LC3B protein] (PMID 38678786)
- Chloroquine promotes the reaction [sodium arsenite results in increased lipidation of MAP1LC3B protein] (PMID 36958258, 38734222)
- Decitabine inhibits the reaction [sodium arsenite results in increased expression of MAP1LC3B protein] (PMID 19577553)
- dorsomorphin inhibits the reaction [sodium arsenite results in increased lipidation of MAP1LC3B protein] (PMID 38734222)
- MIR21 mRNA affects the reaction [sodium arsenite results in increased expression of MAP1LC3B protein] (PMID 27107786)
- PTEN protein affects the reaction [MIR21 mRNA affects the reaction [sodium arsenite results in increased expression of MAP1LC3B protein]] (PMID 27107786)
- pyrazolanthrone promotes the reaction [sodium arsenite results in increased expression of and results in increased lipidation of MAP1LC3B protein] (PMID 34861471)
- (R)-N-(furan-2-ylmethyl)-2-(2-methoxyphenyl)-2-(2-oxo-1,2-dihydroquinoline-6-sulfonamido)-N-(thiophen-2-ylmethyl)acetamide inhibits the reaction [sodium arsenite results in increased lipidation of MAP1LC3B protein] (PMID 38734222)
- SB 203580 promotes the reaction [sodium arsenite results in increased expression of and results in increased lipidation of MAP1LC3B protein] (PMID 34861471)
- sodium arsenite promotes the reaction [MAP1LC3B protein binds to PLIN5 protein] (PMID 39700776)
- sodium arsenite promotes the reaction [MAP1LC3B protein modified form binds to PLIN5 protein] (PMID 39700776)
- [sodium arsenite results in increased abundance of Arsenic] which results in increased expression of MAP1LC3B mRNA (PMID 39836092)
- sodium arsenite results in increased expression of and results in increased lipidation of MAP1LC3B protein (PMID 34861471, 38678786)
- SQSTM1 protein affects the reaction [sodium arsenite results in increased expression of and results in increased lipidation of MAP1LC3B protein] (PMID 34861471)
- U 0126 inhibits the reaction [sodium arsenite results in increased expression of MAP1LC3B protein] (PMID 19577553, 27107786)
- [sodium arsenite results in increased abundance of Arsenic] which results in increased expression of MAP1S mRNA (PMID 39836092)
- 4-((3-bromophenyl)amino)-6,7-dimethoxyquinazoline inhibits the reaction [sodium arsenite results in increased phosphorylation of MAP2K1 protein] (PMID 10564177)
- MRAS mutant form inhibits the reaction [sodium arsenite results in increased phosphorylation of MAP2K1 protein] (PMID 11943669)
- [[sodium arsenite results in increased abundance of Arsenic] co-treated with [manganese chloride results in increased abundance of Manganese]] results in increased expression of MAP2K1 mRNA (PMID 39836092)
- [sodium arsenite results in increased abundance of Arsenic] which results in increased expression of MAP2K1 mRNA (PMID 39836092)
- sodium arsenite results in increased phosphorylation of and results in increased activity of MAP2K1 protein (PMID 10564177)
- 4-((3-bromophenyl)amino)-6,7-dimethoxyquinazoline inhibits the reaction [sodium arsenite results in increased phosphorylation of MAP2K2 protein] (PMID 10564177)
- MRAS mutant form inhibits the reaction [sodium arsenite results in increased phosphorylation of MAP2K2 protein] (PMID 11943669)
- sodium arsenite results in increased phosphorylation of and results in increased activity of MAP2K2 protein (PMID 10564177)
- [sodium arsenite results in increased abundance of Arsenic] which results in increased expression of MAP2K3 mRNA (PMID 39836092)
- MAP2K4 mutant form affects the reaction [sodium arsenite results in increased expression of TP53 protein] (PMID 15734884)
- [sodium arsenite results in increased abundance of Arsenic] which results in decreased expression of MAP2K5 mRNA (PMID 39836092)
- MAP2K6 affects the reaction [sodium arsenite results in increased activity of MAPK1 protein] (PMID 9442025)
- MAP2K6 affects the reaction [sodium arsenite results in increased activity of MAPK3 protein] (PMID 9442025)
- [sodium arsenite co-treated with Cadmium Chloride co-treated with chromic oxide co-treated with chromous chloride co-treated with lead acetate] results in decreased expression of MAP2K6 mRNA (PMID 12634122)
- [[sodium arsenite results in increased abundance of Arsenic] co-treated with [manganese chloride results in increased abundance of Manganese]] results in decreased expression of MAP2K6 mRNA (PMID 39836092)
- [sodium arsenite results in increased abundance of Arsenic] which results in decreased expression of MAP2K6 mRNA (PMID 39836092)
- [sodium arsenite results in increased abundance of Arsenic] which results in increased expression of MAP2K7 mRNA (PMID 39836092)
- [sodium arsenite results in increased abundance of Arsenic] which results in decreased expression of MAP3K1 mRNA (PMID 39836092)
- [sodium arsenite results in increased abundance of Arsenic] which results in decreased expression of MAP3K12 mRNA (PMID 39836092)
- [[sodium arsenite results in increased abundance of Arsenic] co-treated with [manganese chloride results in increased abundance of Manganese]] results in increased expression of MAP3K14 mRNA (PMID 39836092)
- [[sodium arsenite results in increased abundance of Arsenic] co-treated with [manganese chloride results in increased abundance of Manganese]] results in increased expression of MAP3K7CL mRNA (PMID 39836092)
- [sodium arsenite results in increased abundance of Arsenic] which results in increased expression of MAP3K7CL mRNA (PMID 39836092)
- [sodium arsenite results in increased abundance of Arsenic] which results in decreased expression of MAP7D3 mRNA (PMID 39836092)
- 1-(4-(6-bromobenzo(1,3)dioxol-5-yl)-3a,4,5,9b-tetrahydro-3H-cyclopenta(c)quinolin-8-yl)ethanone promotes the reaction [sodium arsenite results in increased phosphorylation of and results in increased activity of MAPK1 protein] (PMID 27071941)
- 2-(2-amino-3-methoxyphenyl)-4H-1-benzopyran-4-one inhibits the reaction [sodium arsenite results in increased activity of MAPK1 protein] (PMID 15028728, 9442025)
- 2-(2-amino-3-methoxyphenyl)-4H-1-benzopyran-4-one inhibits the reaction [sodium arsenite results in increased expression of MAPK1 mRNA] (PMID 35142421)
- 2-(2-amino-3-methoxyphenyl)-4H-1-benzopyran-4-one inhibits the reaction [sodium arsenite results in increased phosphorylation of and results in increased activity of MAPK1 protein] (PMID 20654705, 27071941)
- 2-(2-amino-3-methoxyphenyl)-4H-1-benzopyran-4-one inhibits the reaction [sodium arsenite results in increased phosphorylation of MAPK1 protein] (PMID 10564177, 12482858, 12660819)
- 2-(4-morpholinyl)-8-phenyl-4H-1-benzopyran-4-one inhibits the reaction [[sodium arsenite results in increased abundance of Arsenic] which results in increased phosphorylation of MAPK1 protein] (PMID 33921748)
- 2-(4-morpholinyl)-8-phenyl-4H-1-benzopyran-4-one inhibits the reaction [sodium arsenite results in increased phosphorylation of MAPK1 protein] (PMID 27286880)
- 2-(4-nitrophenyl)-4-(4-fluorophenyl)-5-(4-pyridinyl)-1H-imidazole promotes the reaction [sodium arsenite results in increased phosphorylation of MAPK1 protein] (PMID 12547826)
- 4-(4-fluorophenyl)-2-(4-hydroxyphenyl)-5-(4-pyridyl)imidazole promotes the reaction [sodium arsenite results in increased phosphorylation of MAPK1 protein] (PMID 12547826)
- 4-(6-bromo-1,3-benzodioxol-5-yl)-3a,4,5,9b-3H-cyclopenta(c)quinoline inhibits the reaction [1-(4-(6-bromobenzo(1,3)dioxol-5-yl)-3a,4,5,9b-tetrahydro-3H-cyclopenta(c)quinolin-8-yl)ethanone promotes the reaction [sodium arsenite results in increased phosphorylation of and results in increased activity of MAPK1 protein]] (PMID 27071941)
- 4-(6-bromo-1,3-benzodioxol-5-yl)-3a,4,5,9b-3H-cyclopenta(c)quinoline inhibits the reaction [sodium arsenite results in increased phosphorylation of and results in increased activity of MAPK1 protein] (PMID 27071941)
- AG 1879 inhibits the reaction [sodium arsenite results in increased phosphorylation of and results in increased activity of MAPK1 protein] (PMID 27071941)
- bafilomycin A1 promotes the reaction [[sodium arsenite results in increased abundance of Arsenic] which results in increased phosphorylation of MAPK1 protein] (PMID 32645460)
- Benzo(a)pyrene promotes the reaction [[sodium arsenite results in increased abundance of Arsenic] which results in increased phosphorylation of MAPK1 protein] (PMID 32062438)
- Calcitriol inhibits the reaction [[sodium arsenite results in increased abundance of Arsenic] which results in increased phosphorylation of MAPK1 protein] (PMID 36504884)
- diacetyldichlorofluorescein inhibits the reaction [sodium arsenite results in increased phosphorylation of MAPK1 protein] (PMID 16959797)
- Genistein inhibits the reaction [[sodium arsenite results in increased abundance of Arsenic] which results in increased phosphorylation of MAPK1 protein] (PMID 33396024)
- HTS 466284 inhibits the reaction [sodium arsenite results in increased expression of MAPK1 mRNA] (PMID 35142421)
- Lapatinib inhibits the reaction [sodium arsenite results in increased phosphorylation of MAPK1 protein] (PMID 32890875)
- MAPK1 protein promotes the reaction [sodium arsenite results in decreased expression of TP53 protein] (PMID 28785074)
- MAPK1 protein promotes the reaction [sodium arsenite results in increased expression of MDM2 protein] (PMID 28785074)
- MIR200B mRNA inhibits the reaction [sodium arsenite results in increased activity of and results in increased phosphorylation of MAPK1 protein] (PMID 21954225)
- MIR21 mRNA affects the reaction [sodium arsenite results in increased phosphorylation of MAPK1 protein] (PMID 27107786)
- MRAS mutant form inhibits the reaction [sodium arsenite results in increased phosphorylation of MAPK1 protein] (PMID 11943669)
- NOX4 protein promotes the reaction [sodium arsenite results in increased phosphorylation of MAPK1 protein] (PMID 27286880)
- p38alpha inhibitor CMPD1 promotes the reaction [sodium arsenite results in increased phosphorylation of MAPK1 protein] (PMID 12547826)
- PTEN protein affects the reaction [MIR21 mRNA affects the reaction [sodium arsenite results in increased phosphorylation of MAPK1 protein]] (PMID 27107786)
- PTEN protein affects the reaction [sodium arsenite results in increased phosphorylation of MAPK1 protein] (PMID 27107786)
- reparixin inhibits the reaction [[sodium arsenite results in increased abundance of Arsenic] which results in increased phosphorylation of MAPK1 protein] (PMID 33396024)
- [Resveratrol affects the phosphorylation of SRC protein] affects the reaction [sodium arsenite results in increased activity of [MAPK1 protein co-treated with MAPK3 protein]] (PMID 22634503)
- Resveratrol affects the reaction [sodium arsenite results in increased activity of [MAPK3 protein co-treated with MAPK1 protein]] (PMID 22634503)
- RTKI cpd inhibits the reaction [sodium arsenite results in increased phosphorylation of and results in increased activity of MAPK1 protein] (PMID 15504454, 27071941)
- RTKI cpd inhibits the reaction [sodium arsenite results in increased phosphorylation of MAPK1 protein] (PMID 28974440, 35850069)
- SB 203580 promotes the reaction [sodium arsenite results in increased phosphorylation of MAPK1 protein] (PMID 12547826)
- SOCS3 protein inhibits the reaction [Benzo(a)pyrene promotes the reaction [[sodium arsenite results in increased abundance of Arsenic] which results in increased phosphorylation of MAPK1 protein]] (PMID 32062438)
- SOCS3 protein inhibits the reaction [[sodium arsenite results in increased abundance of Arsenic] promotes the reaction [Benzo(a)pyrene results in increased phosphorylation of MAPK1 protein]] (PMID 32062438)
- [sodium arsenite co-treated with monomethylarsonic acid co-treated with Cacodylic Acid] affects the expression of MAPK1 mRNA (PMID 23192986)
- sodium arsenite inhibits the reaction [Estradiol results in increased phosphorylation of and results in increased activity of MAPK1 protein] (PMID 27071941)
- sodium arsenite promotes the reaction [Adenosine Triphosphate results in increased phosphorylation of MAPK1 protein] (PMID 26104857)
- sodium arsenite promotes the reaction [Estradiol results in increased phosphorylation of MAPK1 protein] (PMID 25728338)
- [sodium arsenite results in increased abundance of Arsenic] promotes the reaction [Benzo(a)pyrene results in increased phosphorylation of MAPK1 protein] (PMID 32062438)
- [sodium arsenite results in increased abundance of Arsenic] which results in increased phosphorylation of MAPK1 protein (PMID 32062438, 32645460, 33396024)
- [sodium arsenite results in increased abundance of arsenite] which results in increased phosphorylation of MAPK1 protein (PMID 32076005)
- sodium arsenite results in increased activity of and results in increased phosphorylation of MAPK1 protein (PMID 21954225)
- [sodium arsenite results in increased activity of [MAPK3 protein co-treated with MAPK1 protein]] which results in decreased expression of POLB (PMID 22634503)
- sodium arsenite results in increased expression of and results in increased activity of MAPK1 protein (PMID 31170415)
- sodium arsenite results in increased expression of and results in increased phosphorylation of and results in increased activity of MAPK1 protein (PMID 19577553)
- sodium arsenite results in increased expression of and results in increased phosphorylation of MAPK1 protein (PMID 25804888)
- sodium arsenite results in increased phosphorylation of and results in increased activity of MAPK1 protein (PMID 10564177, 11322385, 11723127)
- SU 6656 inhibits the reaction [sodium arsenite results in increased phosphorylation of and results in increased activity of MAPK1 protein] (PMID 15504454)
- tetramethylpyrazine inhibits the reaction [sodium arsenite results in increased phosphorylation of MAPK1 protein] (PMID 26404762)
- TGFB1 protein promotes the reaction [sodium arsenite results in increased expression of MAPK1 mRNA] (PMID 35142421)
- [TNF protein co-treated with sodium arsenite] results in increased phosphorylation of MAPK1 protein (PMID 29479036)
- U 0126 inhibits the reaction [[sodium arsenite results in increased abundance of Arsenic] which results in increased phosphorylation of MAPK1 protein] (PMID 33921748)
- U 0126 inhibits the reaction [sodium arsenite results in increased expression of and results in increased phosphorylation of and results in increased activity of MAPK1 protein] (PMID 19577553)
- U 0126 inhibits the reaction [sodium arsenite results in increased phosphorylation of MAPK1 protein] (PMID 12547826, 22354777, 25728338)
- sodium arsenite results in increased phosphorylation of and results in increased activity of MAPK11 protein (PMID 15504454)
- sodium arsenite results in increased phosphorylation of and results in increased activity of MAPK12 protein (PMID 15504454)
- sodium arsenite results in increased phosphorylation of and results in increased activity of MAPK13 protein (PMID 15504454)
- sodium arsenite results in increased phosphorylation of and results in increased activity of MAPK14 protein (PMID 15504454)
- 1-(4-(6-bromobenzo(1,3)dioxol-5-yl)-3a,4,5,9b-tetrahydro-3H-cyclopenta(c)quinolin-8-yl)ethanone promotes the reaction [sodium arsenite results in increased phosphorylation of and results in increased activity of MAPK3 protein] (PMID 27071941)
- 2-(2-amino-3-methoxyphenyl)-4H-1-benzopyran-4-one inhibits the reaction [sodium arsenite results in increased activity of MAPK3 protein] (PMID 15028728, 9442025)
- 2-(2-amino-3-methoxyphenyl)-4H-1-benzopyran-4-one inhibits the reaction [sodium arsenite results in increased phosphorylation of and results in increased activity of MAPK3 protein] (PMID 20654705, 27071941)
- 2-(2-amino-3-methoxyphenyl)-4H-1-benzopyran-4-one inhibits the reaction [sodium arsenite results in increased phosphorylation of MAPK3 protein] (PMID 10564177, 12482858)
- 2-(4-morpholinyl)-8-phenyl-4H-1-benzopyran-4-one inhibits the reaction [sodium arsenite results in increased phosphorylation of MAPK3 protein] (PMID 27286880)
- 2-(4-nitrophenyl)-4-(4-fluorophenyl)-5-(4-pyridinyl)-1H-imidazole promotes the reaction [sodium arsenite results in increased phosphorylation of MAPK3 protein] (PMID 12547826)
- 4-(4-fluorophenyl)-2-(4-hydroxyphenyl)-5-(4-pyridyl)imidazole promotes the reaction [sodium arsenite results in increased phosphorylation of MAPK3 protein] (PMID 12547826)
- 4-(6-bromo-1,3-benzodioxol-5-yl)-3a,4,5,9b-3H-cyclopenta(c)quinoline inhibits the reaction [1-(4-(6-bromobenzo(1,3)dioxol-5-yl)-3a,4,5,9b-tetrahydro-3H-cyclopenta(c)quinolin-8-yl)ethanone promotes the reaction [sodium arsenite results in increased phosphorylation of and results in increased activity of MAPK3 protein]] (PMID 27071941)
- 4-(6-bromo-1,3-benzodioxol-5-yl)-3a,4,5,9b-3H-cyclopenta(c)quinoline inhibits the reaction [sodium arsenite results in increased phosphorylation of and results in increased activity of MAPK3 protein] (PMID 27071941)
- AG 1879 inhibits the reaction [sodium arsenite results in increased phosphorylation of and results in increased activity of MAPK3 protein] (PMID 27071941)
- bafilomycin A1 promotes the reaction [[sodium arsenite results in increased abundance of Arsenic] which results in increased phosphorylation of MAPK3 protein] (PMID 32645460)
- Benzo(a)pyrene promotes the reaction [[sodium arsenite results in increased abundance of Arsenic] which results in increased phosphorylation of MAPK3 protein] (PMID 32062438)
- Calcitriol inhibits the reaction [[sodium arsenite results in increased abundance of Arsenic] which results in increased phosphorylation of MAPK3 protein] (PMID 36504884)
- diacetyldichlorofluorescein inhibits the reaction [sodium arsenite results in increased phosphorylation of MAPK3 protein] (PMID 16959797)
- Genistein inhibits the reaction [[sodium arsenite results in increased abundance of Arsenic] which results in increased phosphorylation of MAPK3 protein] (PMID 33396024)
- Lapatinib inhibits the reaction [sodium arsenite results in increased phosphorylation of MAPK3 protein] (PMID 32890875)
- MIR200B mRNA inhibits the reaction [sodium arsenite results in increased activity of and results in increased phosphorylation of MAPK3 protein] (PMID 21954225)
- MIR21 mRNA affects the reaction [sodium arsenite results in increased phosphorylation of MAPK3 protein] (PMID 27107786)
- MRAS mutant form inhibits the reaction [sodium arsenite results in increased phosphorylation of MAPK3 protein] (PMID 11943669)
- NOX4 protein promotes the reaction [sodium arsenite results in increased phosphorylation of MAPK3 protein] (PMID 27286880)
